2,2',6,6'-Tetranitro-4,4'-azoxytoluene (cpd15119) in ModelSEED biochemistry

formula C14H10N6O9, charge 0, mass 406.0; SMILES Cc1c([N+](=O)[O-])cc(/N=[N+](\[O-])c2cc([N+](=O)[O-])c(C)c([N+](=O)[O-])c2)cc1[N+](=O)[O-]; InChIKey JZBHIQAXJAFHNP-NXVVXOECSA-N

KEGG C16413

Formed in:
- 4-Hydroxylamino-2,6-dinitrotoluene <=> 2,2',6,6'-Tetranitro-4,4'-azoxytoluene (rxn07810)
- O2 + 4 4-Hydroxylamino-2,6-dinitrotoluene => 4 H2O + 2 2,2',6,6'-Tetranitro-4,4'-azoxytoluene (rxn11690)